Organism: Yersinia pestis (strain Pestoides F)

Member: 4-hydroxybenzoate octaprenyltransferase, gene ubiA (YPDSF_3660), UniProt A4TRU8, EC 2.5.1.39
  all-trans-octaprenyl diphosphate + 4-hydroxybenzoate = 4-hydroxy-3-(all-trans-octaprenyl)benzoate + diphosphate [RHEA:27782]
  Cofactors: Mg(2+)
  Location: Cell inner membrane; Multi-pass membrane protein
  Evidence for the pathway: by sequence model
Member: Chorismate pyruvate-lyase, gene ubiC (YPDSF_3661), UniProt A4TRU9, EC 4.1.3.40
  chorismate = 4-hydroxybenzoate + pyruvate [RHEA:16505]
  Location: Cytoplasm
  Evidence for the pathway: by sequence model
Member: Ubiquinone/menaquinone biosynthesis C-methyltransferase UbiE, gene ubiE (YPDSF_3398), UniProt A4TR39, EC 2.1.1.163, 2.1.1.201
  a 2-demethylmenaquinol + S-adenosyl-L-methionine = a menaquinol + S-adenosyl-L-homocysteine + H(+) [RHEA:42640]
  a 2-methoxy-6-(all-trans-polyprenyl)benzene-1,4-diol + S-adenosyl-L-methionine = a 5-methoxy-2-methyl-3-(all-trans-polyprenyl)benzene-1,4-diol + S-adenosyl-L-homocysteine + H(+) [RHEA:28286]
  Evidence for the pathway: by sequence model
Member: Ubiquinone biosynthesis O-methyltransferase, gene ubiG (YPDSF_2478), UniProt A4TNI8, EC 2.1.1.222, 2.1.1.64
  a 3-demethylubiquinol + S-adenosyl-L-methionine = a ubiquinol + S-adenosyl-L-homocysteine + H(+) [RHEA:44380]
  a 3-(all-trans-polyprenyl)benzene-1,2-diol + S-adenosyl-L-methionine = a 2-methoxy-6-(all-trans-polyprenyl)phenol + S-adenosyl-L-homocysteine + H(+) [RHEA:31411]
  Evidence for the pathway: by sequence model
Regulator: Probable protein kinase UbiB, gene ubiB (YPDSF_3396), UniProt A4TR37, EC 2.7.-.-
  Location: Cell inner membrane; Single-pass membrane protein
  Function: Is probably a protein kinase regulator of UbiI activity which is involved in aerobic coenzyme Q (ubiquinone) biosynthesis.

Pathway: ubiquinone biosynthesis (cofactor biosynthesis) in Yersinia pestis (strain Pestoides F).
